Organism: Torulaspora delbrueckii (Yeast) (Candida colliculosa)

Sub-pathway: UMP from orotate
Step 2 of 2: Orotidine 5'-phosphate decarboxylase, gene URA3, UniProt Q8J0E6, EC 4.1.1.23
  orotidine 5'-phosphate + H(+) = UMP + CO2 [RHEA:11596]

Pathway: UMP biosynthesis via de novo pathway (pyrimidine metabolism) in Torulaspora delbrueckii (Yeast) (Candida colliculosa).
